6-O-[(3S)-3,4-dihydroxy-2-methylenebutanoyl]-D-glucose (cpd31880) in ModelSEED biochemistry

formula C11H18O9, charge 0, mass 294.258; SMILES C=C(C(=O)OC[C@H]1OC(O)[C@H](O)[C@@H](O)[C@@H]1O)[C@H](O)CO; InChIKey FMHJNIRDGYFPEC-CHICSPHLSA-N

Synonyms: 6-O-[(3S)-3,4-dihydroxy-2-methylidenebutanoyl]-D-glucopyranose; 6-tuliposide B

MetaCyc CPD-18286; ChEBI 87124

Consumed in:
- 6-O-[(3S)-3,4-dihydroxy-2-methylenebutanoyl]-D-glucose => D-Glucose + tulipalin B (rxn48352, EC 4.2.99.23)
- 6-O-[(3S)-3,4-dihydroxy-2-methylenebutanoyl]-D-glucose => D-Glucose + tulipalin B (rxn50848)